Caption: Biosynthetic pathway of menaquinone in Bacillus subtilis and Lactococcus lactis covered in this review. Metabolic pathways engineered in microorganisms for production of vitamin K were displayed. The prenyl chain structures are synthesized by the MEP pathway in B. subtilis and by the MVA pathway in L. lactis subsp. cremoris. The naphthoquinone ring structure is synthesized by the shikimate pathway and connected to side chains by the menaquinone pathway. The brown square with a dotted line refers to the pathway of menaquinone-7 synthesizing in B. subtilis. The blue square with a dotted line refers to the pathway of menaquinones synthesizing in L. lactis subsp. cremoris. The enzymes in bold were overexpressed to increase vitamin K production in the previous studies. PYR, pyruvate; G3P, glycerol-3-phosphate; DXP, 1-deoxyxylulose-5-phosphate; MEP, methyl-erythritol-4-diphosphate; CDP-ME, 4-(cytidine 5′-diphospho)-2-C-methylerythritol; CDP-MEP, 2-phospho-4-(cytidine 5′-diphospho)-2-C-methylerythritol; MECPP, HMBPP,2-C-Methylerythritol 2,4-cyclodiphosphate; HMBPP,1-hydroxy-2-methyl-2-butenyl 4-diphosphate; DMAPP, dimethylallyl diphosphate; IPP, isopentenyl diphosphate; GPP, geranyl diphosphate; FPP, farnesyl diphosphate; HPP, heptaprenyl diphosphate; PPP, polyprenyl diphosphate; PEP, phosphoenolpyruvate; E4P, erythrose-4-phosphate; IsoCHA, isochorismate; SHCHC, 2-succinyl-6-hydroxy-2,4-cyclohexadiene-1-carboxylate; DHNA, 1,4-dihydroxy-2-naphthoate; DMK, 2-demethylmeaquinone; MK-n, menaquinone-n; MVA, Mevalonate; M5P, Mevalonate 5-phosphate ;M5PP, 5-Diphosphomevalonate; [MEP pathway enzymes] DXS, 1-Deoxy-D-xylulose-5-phosphate synthase; DXR, 1-Deoxy-D-xylulose-5-phosphate reductoisomerase; IspD, 2-C-methyl-D-erythritol 4-phosphate cytidylyltransferase; IspE, 4-Diphosphocytidyl-2-C-methyl-D-erythritol kinase; IspF, 2-C-Methyl-D-erythritol 2,4-cyclodiphosphate synthase; IspG, 4-hydroxy-3-methylbut-2-en-1-yl diphosphate synthase; IspH, 4-Hydroxyl-3-methylbut-2-enyl diphosphate reductase; IspA, Farnesyl diphosphate synthase; HepS, Heptaprenyl diphosphatesynthase component; [Shikimate pathway enzymes (B. subtilis)] AroA, 3-Deoxy-7-phosphoheptulonate synthase; AroB, 3-Dehydroquinate synthase; AroC, 3-Dehydroquinate dehydratase; AroD, Shikimate dehydrogenase; AroK, Shikimate kinase; AroE, 3-Phosphoshikimate 1-carboxyvinyltransferase; AroF, Chorismate synthase; [Shikimate pathway enzymes (L. lactis)] AroH, Phospho-2-dehydro-3-deoxyheptonate aldolase; AroB, 3-Dehydroquinate synthase; AroD, 3-Dehydroquinate dehydratase; AroE, Shikimate dehydrogenase; AroK, Shikimate kinase; AroA, 3-Phosphoshikimate 1-carboxyvinyltransferase; AroC, Chorismate synthase; [Menaquinone pathway enzymes] MenF, isochorismate synthase; MenD, 2-Succinyl-5-enolpyruvyl-6-hydroxy-3-cyclohexene-1-carboxylate synthase; MenH, Demethylmenaquinone methyltransferase; MenC, O-Succinylbenzoate synthase; MenE, O-Succinylbenzoate-CoA ligase; MenB, 1,4-Dihydroxy-2-naphthoyl-CoA synthase; MenA, 1,4-Dihydroxy-2-naphthoate heptaprenyltransferase; MenG, Demethylmenaquinone methyltransferase; UbiE, Demethylmenaquinone methyltransferase; [Mevalonate pathway enzymes] ThiL, 3-Ketoacyl-CoA thiolase; HmcM, Hydroxymethylglutaryl-CoA synthase; MvaA, Hydroxymethylglutaryl-CoA reductase; Mvk, Mevalonate kinase; Pmk, Phosphomevalonate kinase; MvaD, Diphosphomevalonate decarboxylase; IspA, Geranyltranstransferase; Fni, Isopentenyl-diphosphate delta-isomerase; PreA, Prenyl diphosphate synthase.
Paper: Production of Vitamin K by Wild-Type and Engineered Microorganisms. Min-Ji Kang, et al. Microorganisms. 2022 Mar;10(3):554. PMC8954062, F2
Pathway figure: Production of Vitamin K by Wild-Type and Engineered Microorganisms
